Curated chemical-gene interactions, Comparative Toxicogenomics Database
Organism: Thalassoma pavo

Interactions in context:
- [HCRT protein modified form co-treated with lead nitrate co-treated with the compound] results in increased expression of HCRTR1 mRNA (PMID 23246865)
- [HCRT protein modified form co-treated with the compound] affects the reaction [lead nitrate affects the expression of HCRTR1 mRNA] (PMID 23246865)
- [HCRT protein modified form co-treated with the compound] affects the susceptibility to lead nitrate (PMID 23246865)
- lead nitrate affects the susceptibility to [the compound co-treated with HCRT protein modified form] (PMID 23246865)
- the compound affects the reaction [lead nitrate affects the expression of HCRTR1 mRNA] (PMID 23246865)
- [the compound co-treated with lead nitrate] affects the expression of HCRTR1 mRNA (PMID 23246865)

Effects on cell and tissue processes:
- [HCRT protein modified form co-treated with lead nitrate co-treated with the compound] results in increased positive regulation of feeding behavior (PMID 23246865)
- [HCRT protein modified form co-treated with the compound] affects the reaction [lead nitrate results in decreased positive regulation of feeding behavior] (PMID 23246865)
- the compound affects the reaction [lead nitrate results in decreased positive regulation of feeding behavior] (PMID 23246865)
- [the compound co-treated with lead nitrate] results in decreased positive regulation of feeding behavior (PMID 23246865)
- [HCRT protein modified form co-treated with lead nitrate co-treated with the compound] results in decreased swimming behavior (PMID 23246865)
- [HCRT protein modified form co-treated with the compound] affects the reaction [lead nitrate results in increased swimming behavior] (PMID 23246865)
- the compound affects the reaction [lead nitrate results in increased swimming behavior] (PMID 23246865)
- [the compound co-treated with lead nitrate] results in decreased swimming behavior (PMID 23246865)

Compound: Muscimol (MeSH D009118)
